MNXR203461: reaction in the MetaNetX namespace

Reaction: UDP (MNXM1102128) + mogroside III-C3(1->6) (MNXM1410712) + H(+) (MNXM1) = UDP-alpha-D-glucose (MNXM1364019) + mogroside IIE (MNXM747893)
Mass and charge balanced.
Compounds:
- UDP (MNXM1102128; chebi:58223), C9H11N2O12P2, charge -3, SMILES O=C1C=CN([C@@H]2O[C@H](COP(=O)([O-])OP(=O)([O-])[O-])[C@@H](O)[C@H]2O)C(=O)N1
- mogroside III-C3(1->6) (MNXM1410712; chebi:229961), C48H82O19, charge 0, SMILES C[C@H](CC[C@@H](O[C@@H]1O[C@H](CO)[C@@H](O)[C@H](O)[C@H]1O)C(C)(C)O)[C@H]1CC[C@@]2(C)[C@@H]3CC=C4[C@@H](CC[C@H](O[C@@H]5O[C@H](CO[C@@H]6O[C@H](CO)[C@@H](O)[C@H](O)[C@H]6O)[C@@H](O)[C@H](O)[C@H]5O)C4(C)C)[C@]3(C)[C@H](O)C[C@]12C
- H(+) (MNXM1; mnx:PROTON), H, charge 1, SMILES [H+]
- UDP-alpha-D-glucose (MNXM1364019; chebi:58885), C15H22N2O17P2, charge -2, SMILES O=C1C=CN([C@@H]2O[C@H](COP(=O)([O-])OP(=O)([O-])O[C@H]3O[C@H](CO)[C@@H](O)[C@H](O)[C@H]3O)[C@@H](O)[C@H]2O)C(=O)N1
- mogroside IIE (MNXM747893; chebi:145198), C42H72O14, charge 0, SMILES C[C@H](CC[C@@H](O[C@@H]1O[C@H](CO)[C@@H](O)[C@H](O)[C@H]1O)C(C)(C)O)[C@H]1CC[C@@]2(C)[C@@H]3CC=C4[C@@H](CC[C@H](O[C@@H]5O[C@H](CO)[C@@H](O)[C@H](O)[C@H]5O)C4(C)C)[C@]3(C)[C@H](O)C[C@]12C

The same reaction in each source database:
- Rhea 81915: mogroside IIE + UDP-alpha-D-glucose = mogroside III-C3(1->6) + UDP + H(+)
